# Tyr0α-CGRP (human)
Type: peptide

Targets:
1. AMY1 receptor [CALCR|RAMP1] (agonist, full agonist; pEC50 7.6-9.5; human; PMID 15692146, 14722252)
2. AMY2 receptor [CALCR|RAMP2] (agonist, full agonist; pEC50 8.3; human; PMID 14722252)